L-methionine biosynthesis via salvage pathway in Actinobacillus pleuropneumoniae serotype 5b (strain L20)

Class: Amino-acid biosynthesis

Sub-pathway: S-methyl-5-thio-alpha-D-ribose 1-phosphate from S-methyl-5'-thioadenosine (hydrolase route)
Step 1 of 2: 5'-methylthioadenosine/S-adenosylhomocysteine nucleosidase, gene mtnN (APL_1637), UniProt A3N2T5, EC 3.2.2.9
  S-adenosyl-L-homocysteine + H2O = S-(5-deoxy-D-ribos-5-yl)-L-homocysteine + adenine [RHEA:17805]
  S-methyl-5'-thioadenosine + H2O = 5-(methylsulfanyl)-D-ribose + adenine [RHEA:13617]
  5'-deoxyadenosine + H2O => 5-deoxy-D-ribose + adenine [RHEA:29859]
  Function: Catalyzes the irreversible cleavage of the glycosidic bond in both 5'-methylthioadenosine (MTA) and S-adenosylhomocysteine (SAH/AdoHcy) to adenine and the corresponding thioribose, 5'-methylthioribose and S-ribosylhomocysteine, respectively. Also cleaves 5'-deoxyadenosine, a toxic by-product of radical S-adenosylmethionine (SAM) enzymes, into 5-deoxyribose and adenine.
  Evidence for the pathway: by sequence model
